MNXR165270: reaction in the MetaNetX namespace

Reaction: 2-methylpropanoyl-CoA + 2,4-di(2-methyl)butanoyl-3-(5-methyl)hexanoyl-sucrose = CoA + 2,4-di(2-methyl)butanoyl-3-(5-methyl)hexanoyl-6-isobutanoyl-sucrose
Mass and charge balanced.
EC numbers: 2.3.1

The same reaction in each source database:
- MetaCyc RXN18C3-111: 2,4-di(2-methyl)butanoyl-3-(5-methyl)hexanoyl-sucrose + isobutanoyl-CoA => 2,4-di(2-methyl)butanoyl-3-(5-methyl)hexanoyl-6-isobutanoyl-sucrose + coenzyme A
